Candidate Homo sapiens genes, from OCR of the figure and alias matching: SOS2, TPK1

Caption: Molecular responses to ionic and osmotic aspects of salt stress. Upon exposure to high salinity, plants suffer both ionic and osmotic stress, the signals of which are thought to be sensed and transduced via distinct pathways. For ionic stress signaling (left panel), apoplastic Na+ binds to GIPC sphingolipids in the plasma membrane and triggers Ca2+ influx via a yet unknown mechanism. Elevated cytosolic Ca2+ activates SOS signaling pathway and promotes Na+ extrusion out of cells, driven by the proton gradient created by the plasma membrane H+-ATPases. The NHX Na+/H+ exchangers and vacuolar H+-ATPase regulate vacuolar Na+ partitioning under saline conditions. Plants may sense hyperosmotic stress through multiple pathways (right panel). For example, the mechanosensitive channel OSCA1 may sense membrane tension changes and start Ca2+ influx. The C2 domain-containing BONZAI1 (BON) proteins respond to turgor reduction, regulate Ca2+ signals, and repress NLR signaling which antagonizes ABA signaling. Besides, hyperosmotic stress also activates RAF-SnRK2 phosphorylation cascades, and controls stress responses together with ABA and Ca2+signaling.
Paper: The cell biology of primary cell walls during salt stress. Leia Colin, et al. Plant Cell. 2023 Jan;35(1):201-217. PMC9806596, F1
Pathway figure: Cell biology of primary cell walls during salt stress
